# Long chain 3-hydroxyacyl-CoA dehydrogenase deficiency
Organism: Homo sapiens
Source: DisGeNet, disease

Members (2):
- HADHA, HADHB